Protein: Bex1 (brain expressed X-linked 1)
Species: Rattus norvegicus
Database: PhosphoSitePlus regulatory sites
Protein type: Cell cycle regulation; Cell development/differentiation
UniProt: Q3MKQ2

Modified sites with a known effect (1):
- S105 phosphorylation: KLRERQLsHSLRAVS | domain BEX | function: protein stabilization | PMID 16498402
